Fnbp1l (MGI:MGI:1925642)
GO-CAM causal activity model. Organism: Mus musculus.

Annotated activities:
- Fnbp1l acts causally upstream of or within cilium assembly [PMID 22684256]
Other statements:
- Fnbp1l (located in cytoplasm) [PMID 22684256]